Reaction: 2 3,5-Dimethoxybenzaldehyde <-> (R)-3,3',5,5'-Tetramethoxy-benzoin (SABIO-RK)

Pseudomonas fluorescens: benzoin aldolase (EC 4.1.2.38), bznB (P51853). Source: Progress Curve Analysis Within BioCatNet: Comparing Kinetic Models for Enzyme-Catalyzed Self-Ligation (PMID 29999245).
  - 3,5-Dimethoxybenzaldehyde => (R)-3,3',5,5'-Tetramethoxy-benzoin; cofactor Mg2+, Thiamine diphosphate; rate law Michaelis-Menten; pH 8.5, 25 °C; kcat 73.33 s^-1, Km(3,5-Dimethoxybenzaldehyde) 0.0026 M, concentration(Thiamine diphosphate) 0.00025 M, concentration(Mg2+) 0.00025 M
  - 3,5-Dimethoxybenzaldehyde => (R)-3,3',5,5'-Tetramethoxy-benzoin; cofactor Mg2+, Thiamine diphosphate; rate law Ordered Bi Uni; pH 8.5, 25 °C; Keq 3900 M^-1, Km(3,5-Dimethoxybenzaldehyde) 1.7e-07 M, concentration(Thiamine diphosphate) 0.00025 M, Km(3,5-Dimethoxybenzaldehyde) 4.2e-06 M, kcat 45 s^-1, concentration(Mg2+) 0.00025 M, rate const. 7e+08 M^-1 s^-1, rate const. 45 s^-1, rate const. 2.667e+08 M^-1 s^-1, rate const. 1067 s^-1
  - 3,5-Dimethoxybenzaldehyde => (R)-3,3',5,5'-Tetramethoxy-benzoin; cofactor Thiamine diphosphate, Mg2+; rate law Ordered Bi Uni; pH 8.5, 25 °C; rate const. 1.55e+07 M^-1 s^-1, Keq 3900 M^-1, rate const. 4e+07 M^-1 s^-1, concentration(Mg2+) 0.00025 M, rate const. 266.7 s^-1, rate const. 45 s^-1, kcat 45 s^-1, Km(3,5-Dimethoxybenzaldehyde) 2.9e-06 M, concentration(Thiamine diphosphate) 0.00025 M, Km(3,5-Dimethoxybenzaldehyde) 2e-05 M
  - 3,5-Dimethoxybenzaldehyde => (R)-3,3',5,5'-Tetramethoxy-benzoin; cofactor Thiamine diphosphate, Mg2+; rate law Ordered Bi Uni with substrate inhibition; pH 8.5, 25 °C; rate const. 71.67 s^-1, kinact 0.1333 M^-1 s^-1, Km(3,5-Dimethoxybenzaldehyde) 6.2e-05 M, Km(3,5-Dimethoxybenzaldehyde) 0.0002 M, concentration(Mg2+) 0.00025 M, rate const. 1.283e+06 M^-1 s^-1, Keq 4100 M^-1, rate const. 7.5e+05 M^-1 s^-1, rate const. 46.67 s^-1, kcat 46.67 s^-1, concentration(Thiamine diphosphate) 0.00025 M